Pathway figure: Intercellular Communication in the Islet of Langerhans in Health and Disease
Paper: Intercellular Communication in the Islet of Langerhans in Health and Disease. Xue Wen Ng, et al. Compr Physiol. ;11(3):2191-2225. PMC8985231, F6
Possible Mus musculus genes, matched automatically to the figure's text: ac, cac, Epha5

Caption: Intracellular and intercellular pathway mechanisms that regulate insulin secretion in the β-cell.
